Strit1 (MGI:MGI:5593461)
GO-CAM causal activity model. Organism: Mus musculus.

Annotated activities:
- Strit1 acts causally upstream of or within positive regulation of ATPase-coupled calcium transmembrane transporter activity (input Atp2a1) [mutant phenotype: PMID 26816378]
- Strit1 acts causally upstream of or within positive regulation of calcium ion import [mutant phenotype: PMID 26816378]
- Strit1 has protein binding; input Atp2a1 [physical interaction: PMID 26816378]
Other statements:
- Strit1 (located in sarcoplasmic reticulum (part of skeletal muscle fiber; part of flexor digitorum brevis)) [direct assay: PMID 26816378]